MAF1 (MAF1 homolog (S. cerevisiae))
Signalling relations curated in SPIKE. Organism: Homo sapiens.

- Upstream: ATR regulates (effect not stated) MAF1 by phosphorylation. Stokes et al (Comb Lab) [Stokes 2007, PMID 18077418]
- Downstream: MAF1 inhibits (-) TBP by transcription regulation [Johnson 2007, PMID 17499043]
- Interacts with: SUMO2 (IP) [PMID 16169070]; CCND3 (IP) [PMID 16189514]; CSTF2 (IP) [PMID 16713569]; LAMTOR5 (IP) [PMID 16169070]